Organism: Staphylococcus aureus (strain Mu50 / ATCC 700699)

Sub-pathway: D-tagatose 6-phosphate from D-galactose 6-phosphate
Step 1 of 1: Galactose-6-phosphate isomerase subunit LacA, gene lacA (SAV2195), UniProt P65250, EC 5.3.1.26
  aldehydo-D-galactose 6-phosphate = keto-D-tagatose 6-phosphate [RHEA:13033]
  Evidence for the pathway: by sequence model
Step 1 of 1: Galactose-6-phosphate isomerase subunit LacB, gene lacB (SAV2194), UniProt P65646, EC 5.3.1.26
  aldehydo-D-galactose 6-phosphate = keto-D-tagatose 6-phosphate [RHEA:13033]
  Evidence for the pathway: by sequence model

Pathway: D-galactose 6-phosphate degradation (carbohydrate metabolism) in Staphylococcus aureus (strain Mu50 / ATCC 700699).
